PathWhiz transport with no transporter recorded (Saccharomyces cerevisiae)

Ethanol: Cytosol => Extracellular Space
Carbon dioxide: Cytosol => Extracellular Space
Coproporphyrinogen III: Cytosol => Mitochondrion
D-Fructose: Extracellular Space => Cytosol
α-D-Glucose: Extracellular Space => Cytosol
Glycogen: Extracellular Space => Cytosol
D-Maltose: Extracellular Space => Cytosol
Acetone: Mitochondrion => Cytoplasm
Acetone: Cytoplasm => Extracellular Space
α-Ketoisovaleric acid: Mitochondrial Matrix => Cytosol
Ketoleucine: Mitochondrial Inner Membrane => Cytosol
(S)-3-methyl-2-oxopentanoate: Mitochondrial Matrix => Cytosol
Nitrogen regulatory protein GLN3: Cytosol => Nucleus
2-Monolysocardiolipin: Mitochondrial Inner Membrane => Mitochondrial Outer Membrane
Protoporphyrin IX: Mitochondrial Outer Membrane => Mitochondrial Matrix